MNXR122586: RXN-9017.c

Reaction: 3-methoxy-5-methylphenol + S-adenosyl-L-homocysteine + H(+) = S-adenosyl-L-methionine + orcinol
Mass and charge balanced.
Compounds:
- 3-methoxy-5-methylphenol (MNXM10055; chebi:167432), C8H10O2, charge 0, SMILES COC1=CC(O)=CC(C)=C1
- S-adenosyl-L-homocysteine (MNXM1102167; chebi:57856), C14H20N6O5S, charge 0, SMILES NC1=NC=NC2=C1N=CN2[C@@H]1O[C@H](CSCC[C@H]([NH3+])C(=O)[O-])[C@@H](O)[C@H]1O
- H(+) (MNXM1; mnx:PROTON), H, charge 1, SMILES [H+]
- S-adenosyl-L-methionine (MNXM1363767; chebi:59789), C15H23N6O5S, charge 1, SMILES C[S+](CC[C@H]([NH3+])C(=O)[O-])C[C@H]1O[C@@H](N2C=NC3=C2N=CN=C3N)[C@H](O)[C@@H]1O
- orcinol (MNXM2145; chebi:16536), C7H8O2, charge 0, SMILES CC1=CC(O)=CC(O)=C1
EC numbers: 2.1.1.6 (catechol O-methyltransferase)

The same reaction in each source database:
- MetaCyc RXN-9017: S-adenosyl-L-methionine + orcinol => H+ + 3-methoxy-5-hydroxytoluene + S-adenosyl-L-homocysteine
- Rhea 80563: orcinol + S-adenosyl-L-methionine = 3-methoxy-5-methylphenol + S-adenosyl-L-homocysteine + H(+)
- ModelSEED rxn25308 (RXN-9017.c): S-Adenosyl-L-methionine + Orcinol = S-Adenosyl-homocysteine + H+ + 3-methoxy 5 hydroxytoluene
